Identification of IL20RB as a Novel Prognostic and Therapeutic Biomarker in Clear Cell Renal Cell Carcinoma
Identification of IL20RB as a Novel Prognostic and Therapeutic Biomarker in Clear Cell Renal Cell Carcinoma. Hongda Guo, et al. Dis Markers. 2022;2022:9443407. PMC8923803, F9

Functional analysis of IL20RB in ccRCC. (a) The PPI (protein-protein interaction) networks of IL20RB are displayed by STRING. Genes involved in the JAK-STAT signaling pathway are in red, genes involved in the PD-L1 expression and PD-1 checkpoint pathway in cancer are in green, and genes involved in EGFR tyrosine kinase inhibitor resistance are in blue. (b) Gene set enrichment analysis between the high and low IL20RB expression groups.

Possible Homo sapiens genes, matched automatically to the figure's text: EP300, EGFR, IL22, NANOG, FOXP3, PIAS3, JAK2, IL10RA, IFNL2, IL20RB, RELA, IL24, IFNL3, JAK3, IL10, TNF, IL10RB, IFNL1, LEPR, IL20RA, IFNLR1
